Text mining of the figure suggests these Homo sapiens genes: APP, BACE1, APOE

Caption: Overview of factors contributing to Aβ accumulation and aggregation pathways in AD. The left panel illustrates the key factors contributing to elevated Aβ levels in both familial and sporadic forms of Alzheimer’s disease (AD), reinforcing the amyloid cascade hypothesis. These include mutations in the APP gene, mutations in PSEN1 and PSEN2, which encode the catalytic subunits of γ-secretase (presenilins 1 and 2), inheritance of the APOE ε4 allele, increased β-secretase 1 (BACE1) activity, and impaired Aβ clearance. The schematic illustrates APP cleavage pathways: in the non-amyloidogenic pathway, APP is cleaved by α-secretase, followed by γ-secretase, producing soluble APPα (sAPPα), a non-toxic peptide fragment p3 (17–40/42 amino acids), and the C-terminal fragment α (CTFα or C83). In contrast, the amyloidogenic pathway involves initial cleavage by β-secretase, yielding sAPPβ, followed by γ-secretase cleavage, which generates the Aβ peptide (1-40/42 amino acids) and C-terminal fragment β (CTFβ or C99). Excess Aβ can undergo clearance, degradation, or self-aggregation through several distinct pathways: (1) fibrillar aggregation pathway: U-shaped β-strand (β-hairpin) monomers aggregate via primary nucleation to form fibrillar oligomers and protofibrils; (2) off-pathway aggregation: irregular β-sheet monomers form disordered oligomers and nuclei, leading to the formation of non-toxic, irregular aggregates; and (3) amorphous aggregation: random coil, disordered monomers associate into non-structured tangles or amorphous aggregates. Secondary mechanisms that further influence Aβ aggregation include fibril elongation, fibril fragmentation (monomer-independent), and secondary nucleation (monomer-dependent), all of which are modulated by fibril concentration. With permission of Atanasova [23], copyright 2025 Pharmaceuticals
Paper: Small-Molecule Inhibitors of Amyloid Beta: Insights from Molecular Dynamics—Part B: Natural Compounds. Mariyana Atanasova, et al. Pharmaceuticals (Basel). 2025 Oct;18(10). PMC12566796, F1
Pathway figure: Factors contributing to AB accumulation and aggregation pathways in AD
